Relations of Homo sapiens (4Z,7Z,10Z,13Z,16Z,19Z)-docosahexaenoyl-CoA(4-) in HumanCyc, through Pathway Commons
Pathway Commons derived these pairs by rule from the database's reactions. Any PMIDs belong to those reactions, and may not test the pair.

(4Z,7Z,10Z,13Z,16Z,19Z)-docosahexaenoyl-CoA(4-) is produced from (4Z,7Z,10Z,13Z,16Z,19Z)-docosahexaenoate.